# Parecoxib sodium (USAN)
KEGG drug D03717
Also called: Dynastat (TN)

Properties
- Formula: C19H17N2O4S. Na
- Exact mass: 392.0807
- Mol weight: 392.404

Efficacy
- Analgesic, Anti-inflammatory, COX-2 inhibitor

Targets
- PTGS2 (COX2)

Pathways of the targets
- Arachidonic acid metabolism (hsa00590)

Interactions
- Drug interaction

Class
- Anti-inflammatory
- DG01504  Nonsteroidal anti-inflammatory drug (NSAID)
- DG01922  Selective COX2 inhibitor
- DG01907  Anti-inflammatory drug, coxibs
- DG01922  Selective COX2 inhibitor
- DG01907  Anti-inflammatory drug, coxibs

Classification
- Anatomical Therapeutic Chemical (ATC) classification > M MUSCULO-SKELETAL SYSTEM > M01 ANTIINFLAMMATORY AND ANTIRHEUMATIC PRODUCTS > M01A ANTIINFLAMMATORY AND ANTIRHEUMATIC PRODUCTS, NON-STEROIDS > M01AH Coxibs > M01AH04 Parecoxib
- Target-based classification of drugs > Enzymes > Oxidoreductases (EC1) > Prostaglandin synthase > PTGS2 (COX2)
- New drug approvals in Europe [br08329.html] > European public assessment reports (EPAR) authorised medicine

Comment
- Active form of prodrug: Valdecoxib
- ATC code: M01AH04
- Chemical structure group: DG00759

Cross-references
- CAS: 198470-85-8
- PubChem: 17397808
- ChEMBL: CHEMBL296913
- LigandBox: D03717
